FR 173657
Canis lupus familiaris, Comparative Toxicogenomics Database, MeSH C105311

FR 173657 results in decreased susceptibility to protein modified form:
- KNG1 (PMID 12019275)

Interactions in context:
- FR 173657 inhibits the reaction [Enalapril results in increased expression of NOS3 mRNA] (PMID 12019275)
- FR 173657 inhibits the reaction [Enalapril results in decreased expression of NPPA protein] (PMID 12019275)
- [Enalapril co-treated with FR 173657] results in increased activity of REN protein (PMID 12019275)
